Type XII RTKs: TIE family of angiopoietin receptors
Class: catalytic receptor

Members:
tyrosine kinase with immunoglobulin like and EGF like domains 1: TIE1 (tyrosine kinase with immunoglobulin like and EGF like domains 1)
TEK receptor tyrosine kinase: TEK (TEK receptor tyrosine kinase)